Organism: Homo sapiens
Source: CollecTRI
Content: signed transcription factor to target gene interactions collected from curated and text-mined resources

Targets with no sign in the literature, counted as activated by default (3):
- PTGS1 (prostaglandin-endoperoxide synthase 1): TRRUST; PMID 19570036
- HBB (hemoglobin subunit beta): GEREDB; PMID 17707229
- HOXC6 (homeobox C6): TRRUST; PMID 21683083

Transcription factor: KMT2D (lysine methyltransferase 2D)
